ZNF198-SUMO1 complex

Organism: Homo sapiens

Subunits
Small ubiquitin-related modifier 1 (SUMO1, UniProt P63165). Ubiquitin-like protein that can be covalently attached to proteins as a monomer or a lysine-linked polymer. Covalent attachment via an isopeptide bond to its substrates requires prior activation by the E1 complex SAE1-SAE2 and linkage to the E2 enzyme UBE2I, and can be promoted by E3 ligases such as PIAS1-4, RANBP2 or CBX4. This post-translational modification on lysine residues of proteins plays a crucial role in a number of cellular processes such as nuclear transport, DNA replication and repair, mitosis and signal transduction. Involved for instance in targeting RANGAP1 to the nuclear pore complex protein RANBP2. Polymeric SUMO1 chains are also susceptible to polyubiquitination which functions as a signal for proteasomal degradation of modified proteins. May also regulate a network of genes involved in palate development.
Zinc finger MYM-type protein 2 (ZMYM2, UniProt Q9UBW7). May function as a transcription factor.